MNXR134875: 12-methyl-trans-tetra-dec-2-enoyl-ACP:NADP+ oxidoreductase (A-specific)

Reaction: NADP(+) (MNXM5) + 12-methyl-tetra-decanoyl-ACP (MNXM6636) = NADPH (MNXM738702) + 12-methyl-trans-tetra-dec-2-enoyl-ACP (MNXM8015)
Not balanced or not checked.
EC numbers: 1.3.1.0

The same reaction in each source database:
- ModelSEED rxn05378 (12-methyl-trans-tetra-dec-2-enoyl-ACP:NADP+ oxidoreductase (A-specific)): NADPH + H+ + 12-methyl-trans-tetra-dec-2-enoyl-ACP = NADP + 12-methyl-tetra-decanoyl-ACP
